MNXR179058: TRANS-RXNAVI-27988.ce.brachyexp.UTP_UTP

Reaction: PMF [side 1] + UTP [side 1] = PMF [side 2] + UTP [side 2]
Mass and charge balanced. Transport between compartments.
Compounds:
- PMF (MNXM01; mnx:PMF), H, charge 1, SMILES [H+]
- UTP (MNXM1101474; chebi:46398), C9H11N2O15P3, charge -4, SMILES O=C1C=CN([C@@H]2O[C@H](COP(=O)([O-])OP(=O)([O-])OP(=O)([O-])[O-])[C@@H](O)[C@H]2O)C(=O)N1

The same reaction in each source database:
- ModelSEED rxn29873 (TRANS-RXNAVI-27988.ce.brachyexp.UTP_UTP): UTP [outside] + H+ [outside] = UTP [inside] + H+ [inside]
